MNXR160984: Phospholipase A2 (18:2(9Z,12Z)/18:1(9Z)) (phosphatidylethanolamine)

Reaction: 1-18:2(9Z,12Z)-2-lysophosphatidylethanolamine + (9Z)-octadecenoate = Phosphatidylethanolamine(18:2(9Z,12Z)/18:1(9Z)) + H2O
Not balanced or not checked.
Compounds:
- 1-18:2(9Z,12Z)-2-lysophosphatidylethanolamine (MNXM1091656; biggM:1agpe182)
- (9Z)-octadecenoate (MNXM1364393; chebi:30823), C18H33O2, charge -1, SMILES CCCCCCCC/C=C\CCCCCCCC(=O)[O-]
- Phosphatidylethanolamine(18:2(9Z,12Z)/18:1(9Z)) (MNXM1093892; biggM:pe182n61819Z)
- H2O (WATER; mnx:WATER), H2O, charge 0, SMILES [H]O[H]

The same reaction in each source database:
- BiGG PLA2PE_LNA_OLE_c (Phospholipase A2 (18:2(9Z,12Z)/18:1(9Z)) (phosphatidylethanolamine)): H+ + Octadecenoate (n-C18:1) + 1-18:2(9Z,12Z)-2-lysophosphatidylethanolamine = H2O H2O + Phosphatidylethanolamine(18:2(9Z,12Z)/18:1(9Z))
